MNXR184474: reaction in the MetaNetX namespace

Reaction: 4-hydroxy-3-(all-trans-hexaprenyl)benzoate (MNXM1371538) + 2 H(+) (MNXM1) + 2 Reduced-ferredoxins (MNXM681091) + O2 (MNXM735438) = 3,4-dihydroxy-5-(all-trans-hexaprenyl)benzoate (MNXM2783) + 2 Oxidized-ferredoxins (MNXM588581) + H2O (WATER)
Mass and charge balanced.
Compounds:
- 4-hydroxy-3-(all-trans-hexaprenyl)benzoate (MNXM1371538; chebi:84492), C37H53O3, charge -1, SMILES CC(C)=CCC/C(C)=C/CC/C(C)=C/CC/C(C)=C/CC/C(C)=C/CC/C(C)=C/CC1=CC(C(=O)[O-])=CC=C1O
- H(+) (MNXM1; mnx:PROTON), H, charge 1, SMILES [H+]
- Reduced-ferredoxins (MNXM681091; seedM:cpd28082), Fe2S2*8, charge 5, SMILES [*][*][Fe+2]1([*][*])S[Fe+3]([*][*])([*][*])S1
- O2 (MNXM735438; chebi:15379), O2, charge 0, SMILES O=O
- 3,4-dihydroxy-5-(all-trans-hexaprenyl)benzoate (MNXM2783; chebi:58373), C37H53O4, charge -1, SMILES CC(C)=CCC/C(C)=C/CC/C(C)=C/CC/C(C)=C/CC/C(C)=C/CC/C(C)=C/CC1=CC(C(=O)[O-])=CC(O)=C1O
- Oxidized-ferredoxins (MNXM588581; seedM:cpd27757), Fe2S2*8, charge 6, SMILES [*][*][Fe+3]1([*][*])S[Fe+3]([*][*])([*][*])S1
- H2O (WATER; mnx:WATER), H2O, charge 0, SMILES [H]O[H]
EC numbers: 1.14.15.M7

The same reaction in each source database:
- ModelSEED rxn42189: O2 + 2 H+ + 3-Hexaprenyl-4-hydroxybenzoate + 2 Reduced-ferredoxins = H2O + 3-Hexaprenyl-4,5-dihydroxybenzoate + 2 Oxidized-ferredoxins
